MNXR143647: protein-N(pi)-phosphohistidine:D-galactosamine 6-phosphotransferase

Reaction: D-galactosamine (MNXM1105683) + Protein N(pi)-phospho-L-histidine (MNXM90093) = 2 H(+) (MNXM1) + Protein histidine (MNXM3704) + D-galactosamine 6-phosphate (MNXM5116)
Mass and charge balanced.
EC numbers: 2.7.1.-; 2.7.1.69 (Transferred entry: 2.7.1.191, 2.7.1.192, 2.7.1.193, 2.7.1.194, 2.7.1.195, 2.7.1.196, 2.7.1.197, 2.7.1.198, 2.7.1.199, 2.7.1.200, 2.7.1.201, 2.7.1.202, 2.7.1.203, 2.7.1.204, 2.7.1.205, 2.7.1.206, 2.7.1.207 and 2.7.1.208)

The same reaction in each source database:
- KEGG R08367 (protein-N(pi)-phosphohistidine:D-galactosamine 6-phosphotransferase): D-Galactosamine + Protein N(pi)-phospho-L-histidine <=> D-Galactosamine 6-phosphate + Protein histidine
- ModelSEED rxn11879 (Protein-N(pai)-phosphohistidine:D-Galactosamine N(pai)-phosphotransferase; N(pai)-phosphotransferase; Protein-N(pai)-phosphohistidine:D-Galactosamine; R08367; protein-N(pi)-phosphohistidine:D-galactosamine 6-phosphotransferase): D-Chondrosamine + Protein N-pros-phosphohistidine = D-Galactosamine 6-phosphate + Protein histidine
